Prkg2
Rattus norvegicus, iPTMnet

Note: the organism is that of the substrates

Substrates (phosphorylation sites) (2):
- Plcb3 (phospholipase C beta 3): S1105 (SIGNOR); S26 (SIGNOR); PMID 11278298
- Raf1 (Raf-1 proto-oncogene, serine/threonine kinase): S43 (RLIMS-P); PMID 28057484
